Pathway figure: Reconstruction of the ginsenoside biosynthesis pathway in PN flowers, with expression profiles of structural genes across the six developmental stages
Paper: Coordinated gene expression and hormonal fluxes dictating ginsenoside Rb3 biosynthesis in floral development of Panax notoginseng. Can Wang, et al. BMC Plant Biol. 2025;25(NA). PMC11809005, F3
Candidate Homo sapiens genes, from OCR of the figure and alias matching: HMGCR, MVK, MVD, FDPS

Caption: Reconstruction of the ginsenoside biosynthesis pathway in PN flowers, with expression profiles of structural genes across the six developmental stages. The pathway integrates two upstream biosynthetic routes: the mevalonate (MVA) pathway and the 2-C-methyl-D-erythritol-4-phosphate (MEP) pathway, which converge to produce precursors for ginsenoside biosynthesis. Specifically, the MVA pathway and MEP pathway produce isopentenyl pyrophosphate (IPP) and dimethylallyl pyrophosphate (DMAPP), which are converted into various terpenoid precursors. These precursors are utilized downstream for the biosynthesis of ginsenosides, which are categorized into three types: protopanaxadiol-type, protopanaxatriol-type, and oleanane-type. The downstream pathway shows critical branch points mediated by key enzymes, such as PPDS (protopanaxadiol synthase), CYP716A53 (cytochrome P450 enzymes), and GT (glycosyltransferases), which govern the production of different ginsenoside classes. Heatmaps display gene expression levels (log₂ TPM) at different stages, with colors ranging from blue (low expression) to red (high expression)
